Clavulanic acid biosynthesis

ModelSEED model template for Gram-negative bacteria, version 7. Each reaction is followed by the functional roles that bring it into a model.

L-Arginine + Glyceraldehyde3-phosphate => Phosphate + H+ + L-N2-(2-Carboxyethyl)arginine (rxn03762; conditional)
ATP + L-N2-(2-Carboxyethyl)arginine => PPi + AMP + 2 H+ + Deoxyamidinoproclavaminate (rxn03764; conditional)
O2 + 2-Oxoglutarate + Deoxyamidinoproclavaminate => CO2 + Succinate + Amidinoproclavaminate (rxn03763; conditional)
H2O + Amidinoproclavaminate <=> Urea + Proclavaminate (rxn03658; conditional)
O2 + 2-Oxoglutarate + Proclavaminate => H2O + CO2 + Succinate + Dihydroclavaminate (rxn03765; conditional)
O2 + 2-Oxoglutarate + Dihydroclavaminate => H2O + CO2 + Succinate + Clavaminate (rxn03766; conditional)
NADPH + H+ + Clavulanate-9-aldehyde <=> NADP + Clavulanate (rxn14321; gapfilling)